ATP4B (Homo sapiens): relations recorded in PathBank
These relations were computed from reaction records, so a cited paper may support only one of the underlying steps.

ATP4B catalyses a step that follows the step catalysed by SLC12A1 [PMID 2160952, 7629105, 7900835, 8640224, 10617769, 12657561 and 1 more].
ATP4B catalyses a step that precedes the step catalysed by ATP1B4; SLC12A1 [PMID 2160952, 7629105, 7900835, 8640224, 10617769, 12657561 and 1 more].